Network: Dynein recruitment to the kinetochore
KEGG network element N01534, Homo sapiens
Type: Reference

## Definition
BUB1+CENPF == RZZ == (NDE1+NDEL1+LIS1),SPDL1,Dynactin == Dynein

## Steps
1. BUB1+CENPF forms a complex with RZZ (KNTC1+ZW10+ZWILCH).
2. RZZ forms a complex with (NDE1+NDEL1+LIS1),SPDL1,Dynactin ((NDE1+NDEL1+PAFAH1B1), SPDL1, (DCTN1+DCTN2+DCTN3+DCTN4+DCTN5+DCTN6+ACTR1A+ACTR10)).
3. (NDE1+NDEL1+LIS1),SPDL1,Dynactin forms a complex with Dynein (DYNC1H1+DYNC2H1+DYNC1I1+DYNC1I2+DYNC1LI1+DYNC1LI2+DYNC2LI1+DYNLL1+DYNLL2+DYNLRB1+DYNLRB2+DYNLT1+DYNLT3).

## Genes
BUB1; BUB1 mitotic checkpoint serine/threonine kinase (GeneID 699)
CENPF; centromere protein F (GeneID 1063)
KNTC1; kinetochore associated 1 (GeneID 9735)
ZW10; zw10 kinetochore protein (GeneID 9183)
ZWILCH; zwilch kinetochore protein (GeneID 55055)
NDE1; nudE neurodevelopment protein 1 (GeneID 54820)
NDEL1; nudE neurodevelopment protein 1 like 1 (GeneID 81565)
PAFAH1B1; platelet activating factor acetylhydrolase 1b regulatory subunit 1 (GeneID 5048)
SPDL1; spindle apparatus coiled-coil protein 1 (GeneID 54908)
DCTN1; dynactin subunit 1 (GeneID 1639)
DCTN2; dynactin subunit 2 (GeneID 10540)
DCTN3; dynactin subunit 3 (GeneID 11258)
DCTN4; dynactin subunit 4 (GeneID 51164)
DCTN5; dynactin subunit 5 (GeneID 84516)
DCTN6; dynactin subunit 6 (GeneID 10671)
ACTR1A; actin related protein 1A (GeneID 10121)
ACTR10; actin related protein 10 (GeneID 55860)
DYNC1H1; dynein cytoplasmic 1 heavy chain 1 (GeneID 1778)
DYNC2H1; dynein cytoplasmic 2 heavy chain 1 (GeneID 79659)
DYNC1I1; dynein cytoplasmic 1 intermediate chain 1 (GeneID 1780)
DYNC1I2; dynein cytoplasmic 1 intermediate chain 2 (GeneID 1781)
DYNC1LI1; dynein cytoplasmic 1 light intermediate chain 1 (GeneID 51143)
DYNC1LI2; dynein cytoplasmic 1 light intermediate chain 2 (GeneID 1783)
DYNC2LI1; dynein cytoplasmic 2 light intermediate chain 1 (GeneID 51626)
DYNLL1; dynein light chain LC8-type 1 (GeneID 8655)
DYNLL2; dynein light chain LC8-type 2 (GeneID 140735)
DYNLRB1; dynein light chain roadblock-type 1 (GeneID 83658)
DYNLRB2; dynein light chain roadblock-type 2 (GeneID 83657)
DYNLT1; dynein light chain Tctex-type 1 (GeneID 6993)
DYNLT3; dynein light chain Tctex-type 3 (GeneID 6990)

## Network maps
Regulation of kinetochore-microtubule interactions (nt06515)

## References
Mao Y et al. Emerging functions of force-producing kinetochore motors. Cell Cycle 9:715-9 (2010) doi:10.4161/cc.9.4.10763
Vergnolle MA and Taylor SS. Cenp-F links kinetochores to Ndel1/Nde1/Lis1/dynein microtubule motor complexes. Curr Biol 17:1173-9 (2007) doi:10.1016/j.cub.2007.05.077
Auckland P et al. CENP-F stabilizes kinetochore-microtubule attachments and limits dynein stripping of corona cargoes. J Cell Biol 219:e201905018 (2020) doi:10.1083/jcb.201905018
